Type: synthetic organic

Targets:
- 5-HT1A receptor [HTR1A] (antagonist; pKi 8.3; human; PMID 9760039)
- 5-HT2C receptor [HTR2C] (antagonist, inverse agonist; pKi 8.3; human; PMID 10991983)
- 5-HT6 receptor [Htr6] (antagonist; pKi 7.1; rat; PMID 7908055)
- 5-HT6 receptor [HTR6] (antagonist; pKi 6.0; human; PMID 8522988)
- 5-HT7 receptor [Htr7] (antagonist; pKi 9.2; rat; PMID 7908055)

Ligand: tiospirone